Kinetic measurements of one enzymatic reaction
Bacillus sp.: cellulase (EC 3.2.1.4).
  - forward direction; recombinant; pH 7, 30 °C; concentration(Carboxymethylcellulose) 3 to 35 mg/ml, concentration(unknown compound) 1.667e-06 to 5e-06 katal l^-1, Km(Carboxymethylcellulose) 6.81 ± 0.45 mg/ml, Vmax 4.43 ± 0.13 mol s^-1 g^-1
  - forward direction; recombinant; pH 10, 30 °C; concentration(Carboxymethylcellulose) 3 to 35 mg/ml, Vmax 5.48 ± 0.46 mol s^-1 g^-1, concentration(unknown compound) 1.667e-06 to 5e-06 katal l^-1, Km(Carboxymethylcellulose) 9.27 ± 1.57 mg/ml
Bacillus subtilis: cellulase (EC 3.2.1.4), Q45532. Source: Substrate-dependent change in the pH-activity profile of alkaline endo-1,4-beta-glucanase from an alkaline Bacillus sp (PMID 7852274).
  - forward direction; recombinant; pH 7, 30 °C; concentration(Carboxymethylcellulose) 3 to 35 mg/ml, concentration(unknown compound) 1.667e-06 to 5e-06 katal l^-1, Vmax 3.52 ± 0.12 mol s^-1 g^-1, Km(Carboxymethylcellulose) 6.2 ± 0.52 mg/ml
  - forward direction; recombinant; pH 10, 30 °C; concentration(unknown compound) 1.667e-06 to 5e-06 katal l^-1, Km(Carboxymethylcellulose) 17.9 ± 1.3 mg/ml, Vmax 3.11 ± 0.11 mol s^-1 g^-1, concentration(Carboxymethylcellulose) 3 to 35 mg/ml
Bacillus subtilis: cellulase (EC 3.2.1.4), Q45T78. Source: Truncation of the cellulose binding domain improved thermal stability of endo-beta-1,4-glucanase from Bacillus subtilis JA18 (PMID 18632263).
  - forward direction
  - forward direction; recombinant; pH 6, 60 °C; kcat/Km(Carboxymethylcellulose) 21.6 l g^-1 s^-1, Km(Carboxymethylcellulose) 11.4 mg/ml, half-life 600 s, kcat 246 s^-1, Vmax 0.004733 katal g^-1
Neurospora crassa: endo-1,4-beta-xylanase (EC 3.2.1.8). Source: Mode of action and properties of xylanase and beta-Xylosidase from Neurospora crassa (PMID 18555300).
  - forward direction; pH 4.8, 40 °C; Km(Carboxymethylcellulose) 20 mg/ml, concentration(unknown compound) 0.0028 mg/ml

Reaction: H2O + Carboxymethylcellulose <-> Carboxymethylcellulose + Carboxymethylcellulose (SABIO-RK)